23 reactions in ModelSEED biochemistry, ordered through shared intermediates.

1. Taurocholate amidohydrolase (rxn02015): H2O + Taurocholate <=> Taurine + Cholate. EC 3.5.1.24; dG'0 -1.2 +/- 0.5 kcal/mol (eQuilibrator)
2. Cholate:CoA ligase (AMP-forming) (rxn02014): ATP + CoA + Cholate <=> PPi + AMP + Choloyl-CoA. EC 6.2.1.7; dG'0 -3.2 +/- 1.6 kcal/mol (dGPredictor)
3. BAIAEUBSP-RXN.c (rxn19221): Choloyl-CoA + NAD-P-OR-NOP <=> H+ + 3-oxo-choloyl-CoA + NADH-P-OR-NOP. EC 1.1.1.-
4. BAI3OXO-OXRED-RXN.c (rxn19220): NAD + 3-oxo-choloyl-CoA <=> NADH + H+ + 3-oxo-delta4-cholyl-CoA. EC 1.3.1.115
5. BA7DEHYDRA-RXN.c (rxn19214): 3-oxo-delta4-cholyl-CoA => H2O + 3-oxo-delta4,6-cholyl-CoA. EC 4.2.1.106
6. BADEL6OXRED-RXN.c (rxn19216): NADH + H+ + 3-oxo-delta4,6-cholyl-CoA <=> NAD + 3-oxo-delta4-deoxycholyl-CoA
7. BADEL4OXRED-RXN.c (rxn19215): NADH + H+ + 3-oxo-delta4-deoxycholyl-CoA <=> NAD + 3-oxo-deoxycholyl-CoA
8. 3OHSTEROXRED-RXN.c (rxn18916): NADH + H+ + 3-oxo-deoxycholyl-CoA <=> NAD + Deoxycholoyl-CoA. dG'0 -2.2 +/- 0.4 kcal/mol (eQuilibrator)
9. chenodeoxycholoyltaurine amidohydrolase (rxn02796): H2O + Taurochenodeoxycholate <=> Taurine + Chenodiol. EC 3.5.1.24, 3.5.1.74; dG'0 -1.2 +/- 0.5 kcal/mol (eQuilibrator)
10. chenodeoxycholate:CoA ligase (AMP-forming) (rxn02794): ATP + CoA + Chenodiol <=> PPi + AMP + Chenodeoxycholoyl-CoA. EC 6.2.1.7; dG'0 -3.2 +/- 1.6 kcal/mol (dGPredictor)
11. unnamed reaction (rxn46416): NAD + Chenodeoxycholoyl-CoA <=> NADH + H+ + 3-oxochenodeoxycholoyl-CoA. dG'0 2.2 +/- 0.4 kcal/mol (eQuilibrator)
12. unnamed reaction (rxn41945): NAD + 3-oxochenodeoxycholoyl-CoA <=> NADH + H+ + 7alpha-hydroxy-3-oxochol-4-en-24-oyl-CoA
13. unnamed reaction (rxn43831): 7alpha-hydroxy-3-oxochol-4-en-24-oyl-CoA => H2O + 3-oxo-delta4,6-7-deoxy-chenodeoxycholoyl-CoA
14. unnamed reaction (rxn40619): NAD + 3-oxochol-4-en-24-oyl-CoA <=> NADH + H+ + 3-oxo-delta4,6-7-deoxy-chenodeoxycholoyl-CoA. EC 1.3.1.114
15. Glycocholate amidohydrolase (rxn04068): H2O + Glycocholate <=> Glycine + Cholate. EC 3.5.1.24; dG'0 -2.5 +/- 0.6 kcal/mol (eQuilibrator)
16. unnamed reaction (rxn43864): Cholate + lithocholoyl-CoA <=> Choloyl-CoA + Lithocholate. dG'0 -0.0 +/- 0.0 kcal/mol (eQuilibrator)
17. BAIAEUBSP-RXN.c.metaexp.NADP_NADPH (rxn36657): NADP + Choloyl-CoA <=> NADPH + H+ + 3-oxo-choloyl-CoA. EC 1.1.1.-; dG'0 2.2 +/- 0.4 kcal/mol (eQuilibrator)
18. BAIAEUBSP-RXN.c.metaexp.NAD_NADH (rxn36658): NAD + Choloyl-CoA <=> NADH + H+ + 3-oxo-choloyl-CoA. EC 1.1.1.-, 1.1.1.395; dG'0 2.2 +/- 0.4 kcal/mol (eQuilibrator)
19. Glycochenodeoxycholate amidohydrolase (rxn39439): H2O + Chenodeoxyglycocholate <=> Glycine + Chenodiol. EC 3.5.1.24; dG'0 -2.5 +/- 0.6 kcal/mol (eQuilibrator)
20. unnamed reaction (rxn45197): NAD + lithocholoyl-CoA <=> NADH + H+ + 3-oxocholan-24-oyl-CoA. dG'0 2.2 +/- 0.4 kcal/mol (eQuilibrator)
21. unnamed reaction (rxn46575): NAD + 3-oxocholan-24-oyl-CoA <=> NADH + H+ + 3-oxochol-4-en-24-oyl-CoA
22. unnamed reaction (rxn48356): NADH + H+ => NAD + Deoxycholoyl-CoA
23. unnamed reaction (rxn43170): Choloyl-CoA => Cholate + Deoxycholoyl-CoA. EC 2.8.3.25

The MetaCyc pathway above is bile acids degradation.
Classes: Bile Acid Degradation; Steroid Degradation; Fatty Acid and Lipid Degradation; Carboxylate Degradation; Degradation/Utilization/Assimilation